Metabolic profile of cancer cells
Metabolic Reprogramming in Thyroid Carcinoma. Raquel Guimaraes Coelho, et al. Front Oncol. 2018;8:82. PMC5876306, F1

Metabolic profile of cancer cells. Schema describing the metabolic reprogramming of tumor cells with increased glucose uptake and glycolysis that is uncoupled from oxidative phosphorylation. Cancer cell metabolism is characterized by enhanced glycolysis and the phosphate pentose pathway. This aerobic glycolytic phenotype, however, confers the generation of high amounts of lactate. Abbreviations: TCA, tricarboxylic acid; ETC, electron transport chain.
